Operon: yusS->yusQ operon
Species: Bacillus subtilis 168
Database: SubtiWiki

Genes in order:
1. yusS (BSU_32910): unknown
2. yusR (BSU_32900): unknown
3. yusQ (BSU_32890): unknown

Sigma factor: sigE
